Curated chemical-gene interactions, Comparative Toxicogenomics Database
Organism: organism not stated

The compound results in decreased expression of:
- CCL2, KDR (PMID 21788198)

The compound affects the expression of:
- PLAUR, SERPINE1 (PMID 21788198)

Compound: methylene bis(thiocyanate) (MeSH C028912)
